ZNF213: innate immunity interactions
Curated in InnateDB. Organism: Homo sapiens.

- ZNF397 interacts with ZNF213 (physical association). anti tag coimmunoprecipitation, epithelial cell, embryonic kidney cell line, PMID 26186194
- ZNF434 interacts with ZNF213 (physical association). anti tag coimmunoprecipitation, epithelial cell, embryonic kidney cell line, PMID 26186194
- ZSCAN1 interacts with ZNF213 (physical association). anti tag coimmunoprecipitation, epithelial cell, embryonic kidney cell line, PMID 26186194
- ZSCAN20 interacts with ZNF213 (physical association). anti tag coimmunoprecipitation, epithelial cell, embryonic kidney cell line, PMID 26186194